Organism: Homo sapiens

Complexes listed under this subunit:
[this subunit] x2 [PDB; PDB:3vhs]

Subunit: WRNIP1